Pathway: phosphatidylinositol metabolism
Organism: Propionibacterium freudenreichii subsp. shermanii (strain ATCC 9614 / DSM 4902 / CIP 103027 / NCIMB 8099 / CIRM-BIA1)

Class: Phospholipid metabolism

Member: Phosphatidyl-myo-inositol mannosyltransferase, gene pimA (PFREUD_12400), UniProt D7GDZ9, EC 2.4.1.345
  a 1,2-diacyl-sn-glycero-3-phospho-(1D-myo-inositol) + GDP-alpha-D-mannose = a 1,2-diacyl-sn-glycero-3-phospho-[alpha-D-mannopyranosyl-(1<->6)-D-myo-inositol] + GDP + H(+) [RHEA:47368] PMID:4295288
  Cofactors: Mg(2+)
  Location: Cell membrane; Peripheral membrane protein; Cytoplasmic side
  Function: Involved in the biosynthesis of phosphatidyl-myo-inositol mannosides (PIM) which are early precursors in the biosynthesis of lipomannans (LM) and lipoarabinomannans (LAM). Catalyzes the addition of a mannosyl residue from GDP-D-mannose (GDP-Man) to the position 2 of the carrier lipid phosphatidyl-myo-inositol (PI) to generate a phosphatidyl-myo-inositol bearing an alpha-1,2-linked mannose residue (PIM1).
  Evidence for the pathway: curator inference
